A biochemical reaction

[Equation]
Geranyl diphosphate + H2O <=> (-)-Linalool + Diphosphate

[Compounds]
  H2O (C00001, H2O)
  Diphosphate (C00013, H4P2O7)
  Geranyl diphosphate (C00341, C10H20O7P2)
  (-)-Linalool (C11388, C10H18O)

[Substrate-product pairs]
  Geranyl diphosphate / (-)-Linalool (RC01821)

[Pathways]
  Monoterpenoid biosynthesis (map00902)
  Biosynthesis of secondary metabolites (map01110)

This reaction is geranyl-diphosphate diphosphate-lyase [(3R)-linalool-forming].
KEGG reaction R07632

[Enzymes]
  R-linalool synthase (EC 4.2.3.26)

[Orthologs]
  (3R)-linalool synthase (K15087)

[Cross-references]
  RHEA: 15812
